MNXR180404: Chloroplast ATP Synthase

Reaction: 100 ATP = 100 ADP
Not balanced or not checked.
Compounds:
- ATP (MNXM3; chebi:30616), C10H12N5O13P3, charge -4, SMILES NC1=NC=NC2=C1N=CN2[C@@H]1O[C@H](COP(=O)([O-])OP(=O)([O-])OP(=O)([O-])[O-])[C@@H](O)[C@H]1O
- ADP (MNXM40333; chebi:456216), C10H12N5O10P2, charge -3, SMILES NC1=NC=NC2=C1N=CN2[C@@H]1O[C@H](COP(=O)([O-])OP(=O)([O-])[O-])[C@@H](O)[C@H]1O
EC numbers: 2.7.4.1 (ATP-polyphosphate phosphotransferase)

The same reaction in each source database:
- ModelSEED rxn33888 (Chloroplast ATP Synthase; ATP Synthase; ATP:polyphosphate phosphotransferase; JM_Cre_158; polyphosphate kinase; polyphosphoric acid kinase): ADP + 4.67 H+ = ATP
